# DNPEP (aspartyl aminopeptidase)

Organism: Homo sapiens
Source: PhosphoSitePlus regulatory sites

Modified sites with a known effect (1):
- S109 phosphorylation: VKRRSRRsQVGFQQV | domain Peptidase_M18 | function: protein degradation; molecular association, regulation; ubiquitination | process: carcinogenesis, inhibited; cell growth, inhibited; cell motility, inhibited; signaling pathway regulation | protein binding: USP4 (disrupted) | note: PAK5-DNPEP-USP4 pathway; inhibits invasion and migration | PMID 31219614

Protein type: EC 3.4.11.21; Protease
UniProt: Q9ULA0-2
